LPS lipid A biosynthesis in Verminephrobacter eiseniae (strain EF01-2)

Class: Bacterial outer membrane biogenesis

Member: Lipid-A-disaccharide synthase, gene lpxB (Veis_1451), UniProt A1WHV5, EC 2.4.1.182
  a lipid X + a UDP-2-N,3-O-bis[(3R)-3-hydroxyacyl]-alpha-D-glucosamine = a lipid A disaccharide + UDP + H(+) [RHEA:67828]
  Evidence for the pathway: by sequence model
Member: UDP-3-O-acylglucosamine N-acyltransferase, gene lpxD (Veis_1448), UniProt A1WHV2, EC 2.3.1.191
  a UDP-3-O-[(3R)-3-hydroxyacyl]-alpha-D-glucosamine + a (3R)-hydroxyacyl-[ACP] = a UDP-2-N,3-O-bis[(3R)-3-hydroxyacyl]-alpha-D-glucosamine + holo-[ACP] + H(+) [RHEA:53836]
  Evidence for the pathway: by sequence model
